Reaction: ecgonine methyl ester [side 1] = ecgonine methyl ester [side 2]
Mass and charge balanced. Transport between compartments.
Compounds:
- ecgonine methyl ester (MNXM1104153; chebi:59908), C10H18NO3, charge 1, SMILES COC(=O)[C@@H]1[C@H]2CC[C@@H](C[C@@H]1O)[NH+]2C

The same reaction in each source database:
- BiGG: Ecgonine methyl ester [extracellular] = Ecgonine methyl ester [cytosol]
- BiGG: Ecgonine methyl ester [cytosol] = Ecgonine methyl ester [endoplasmic reticulum]
- BiGG: Ecgonine methyl ester [model boundary] = Ecgonine methyl ester [extracellular]
- VMH: ecgoninium methyl ester(1+) [cytosol] => ecgoninium methyl ester(1+) [extracellular]
- VMH: ecgoninium methyl ester(1+) [endoplasmic reticulum] => ecgoninium methyl ester(1+) [cytosol]

Names: Transport of Succinic Semialdehyde, Extracellular Space; Transport of Succinic Semialdehyde, Mitochondrial; Exchange of Succinic Semialdehyde

Source identifiers: BiGG EGMEte, BiGG EGMEtr, BiGG EX_egme_e, VMH EGMEte, VMH EGMEtr
MetaNetX MNXR156159
